Pathway figure: Schematic representation of NO-mediated biofilm dispersal through HptB
Paper: Discovery of a Novel Nitric Oxide Binding Protein and Nitric-Oxide-Responsive Signaling Pathway in Pseudomonas aeruginosa. Sajjad Hossain, et al. ACS Infect Dis. 2017 Jun 9;3(6):454-461. PMC5468770, F4

Caption: Schematic representation of NO-mediated biofilm dispersal through HptB. In the absence of NO, NosP has no effect on NahK activity. As a result, NahK can autophosphorylate its conserved histidine residue, transfer phosphate intramolecularly to its receiver domain, and then engage in phosphotransfer with the HptB protein (Pa3345). We hypothesize that NosP, HptB, and NahK can interact with effector proteins that are yet to be identified, but their activity leads to biofilm formation. When NO is present, NO/NosP inhibits NahK activity, ultimately yielding a decrease in phosphate flow through the pathway and resulting in biofilm dispersal.
